A KEGG ortholog group

Functional classification
- KEGG Orthology (KO) > Not Included in Pathway or Brite > Unclassified: metabolism > Enzymes with EC numbers

This ortholog is PKHD-type hydroxylase.
KEGG ortholog K07336
EC: 1.14.11.-

Genes in model organisms
- Escherichia coli K-12 MG1655: ybiX
- Pseudomonas aeruginosa PAO1: PA4515

Cross-references
- COG: COG3128
